MNXR183318: tRNA(adenine34) aminohydrolase

Reaction: tRNA hypoxanthine + NH4(+) = tRNA adenine + H2O
Not balanced or not checked.
EC numbers: 3.5.4.33 (tRNA(adenine(34)) deaminase)

The same reaction in each source database:
- ModelSEED rxn40086 (tRNA(adenine34) aminohydrolase): H2O + H+ + tRNA adenine = NH3 + tRNA hypoxanthine
